Caption: Scheme of the molybdenum cofactor biosynthesis pathway. Biosynthesis of the molybdenum cofactor (Moco) involves the stepwise conversion of guanosine triphosphate (GTP) to cyclic pyranopterin monophosphate (cPMP [,,], step 1) which is converted to molybdopterin (MPT, [,,]) in the following pathway step 2. In the third step, MPT is initially adenylated yielding adenylated MPT (MPT-AMP, [,]), which is subsequently converted to Moco [,] in the fourth pathway step.
Paper: The First Step of Neurospora crassa Molybdenum Cofactor Biosynthesis: Regulatory Aspects under N-Derepressing and Nitrate-Inducing Conditions. Simon Wajmann, et al. Microorganisms. 2020 Apr;8(4):534. PMC7232280, F1
Pathway figure: Scheme of the molybdenum cofactor biosynthesis pathway
